Organism: Methanospirillum hungatei JF-1 (strain ATCC 27890 / DSM 864 / NBRC 100397 / JF-1)

Member: Pyridoxal 5'-phosphate synthase subunit PdxT, gene pdxT (Mhun_2323), UniProt Q2FTH1, EC 4.3.3.6, 3.5.1.2
  aldehydo-D-ribose 5-phosphate + D-glyceraldehyde 3-phosphate + L-glutamine = pyridoxal 5'-phosphate + L-glutamate + phosphate + 3 H2O + H(+) [RHEA:31507]
  L-glutamine + H2O = L-glutamate + NH4(+) [RHEA:15889]
  Evidence for the pathway: by sequence model

Pathway: pyridoxal 5'-phosphate biosynthesis (cofactor biosynthesis) in Methanospirillum hungatei JF-1 (strain ATCC 27890 / DSM 864 / NBRC 100397 / JF-1).
